PAFAH1B1 (Homo sapiens): relations recorded in Recon X
The pairs below are inferred automatically from reactions and complexes. Any citations are for those, not for the pair itself.

PAFAH1B1 catalyses a step that precedes the step catalysed by AACS [PMID 7669037, 8028668, 8955149, 10843999, 12623130]; ACSS2 [PMID 7669037, 8028668, 8955149, 10843999, 12623130]; ACY1 [PMID 7669037, 8028668, 8955149, 9518469]; ACY3 [PMID 7669037, 8028668, 8252036, 8955149, 10837925]; SLC7A9 [PMID 7669037, 8028668, 8955149, 12739169].
PAFAH1B1 controls consumption of 2-acetyl-1-alkyl-sn-glycero-3-phosphocholine [PMID 7669037, 8028668, 8955149].
PAFAH1B1 controls production of 1-alkyl-sn-glycero-3-phosphocholine [PMID 7669037, 8028668, 8955149]; acetate [PMID 7669037, 8028668, 8955149].
PAFAH1B1 is in a complex with PAFAH1B2; PAFAH1B3.